# dihydromacarpine:oxygen oxidoreductase
KEGG reaction R04768

[Equation]
Dihydromacarpine + Oxygen + H+ <=> Macarpine + Hydrogen peroxide

[Compounds]
- Oxygen (C00007, O2)
- Hydrogen peroxide (C00027, H2O2)
- H+ (C00080, H)
- Dihydromacarpine (C05316, C22H19NO6)
- Macarpine (C06165, C22H18NO6)

[Substrate-product pairs]
- Dihydromacarpine / Macarpine (RC01204)
- Oxygen / Hydrogen peroxide (RC02755)

[Pathways]
- Isoquinoline alkaloid biosynthesis (map00950)
- Metabolic pathways (map01100)
- Biosynthesis of secondary metabolites (map01110)

[Enzymes]
- dihydrobenzophenanthridine oxidase (EC 1.5.3.12)

[Cross-references]
- RHEA: 11291
